MNXR200381: reaction in the MetaNetX namespace

Reaction: an L-alanyl-[tRNAPro] (MNXM162942) + AMP (MNXM728294) = L-alanyl-5'-AMP (MNXM164863) + a tRNAAla (MNXM89576)
Not balanced or not checked.
Compounds:
- an L-alanyl-[tRNAPro] (MNXM162942; metacycM:Ala-tRNA-Pro), C31H40N12O22P3*, charge -2, SMILES [*]OP(=O)([O-])OC[C@H]1O[C@@H](N2C=CC(N)=NC2=O)[C@H](O)[C@@H]1OP(=O)([O-])OC[C@H]1O[C@@H](N2C=CC(N)=NC2=O)[C@H](O)[C@@H]1OP(=O)([O-])OC[C@H]1O[C@@H](N2C=NC3=C(N)N=CN=C32)[C@H](OC(=O)[C@H](C)[NH3+])[C@@H]1O
- AMP (MNXM728294; chebi:456215), C10H12N5O7P, charge -2, SMILES NC1=NC=NC2=C1N=CN2[C@@H]1O[C@H](COP(=O)([O-])[O-])[C@@H](O)[C@H]1O
- L-alanyl-5'-AMP (MNXM164863; chebi:144940), C13H19N6O8P, charge 0, SMILES C[C@H]([NH3+])C(=O)OP(=O)([O-])OC[C@H]1O[C@@H](N2C=NC3=C2N=CN=C3N)[C@H](O)[C@@H]1O
- a tRNAAla (MNXM89576; metacycM:ALA-tRNAs), C28H34N11O21P3*, charge -3, SMILES [*]OP(=O)([O-])OC[C@H]1O[C@@H](N2C=CC(N)=NC2=O)[C@H](O)[C@@H]1OP(=O)([O-])OC[C@H]1O[C@@H](N2C=CC(N)=NC2=O)[C@H](O)[C@@H]1OP(=O)([O-])OC[C@H]1O[C@@H](N2C=NC3=C(N)N=CN=C32)[C@H](O)[C@@H]1O

The same reaction in each source database:
- MetaCyc RXN-23910: (L-alanyl)adenylate + a tRNAAla => an L-alanyl-[tRNAAla] + AMP + H+
